TNF signaling pathway
Signed signalling graph, receptors to effectors. Organism: Homo sapiens.

- PGAM5 activates (+) DNM1L
- DNM1L activates (+) Necrosis
- MAP3K5 activates (+) MAP2K7
- TNF activates (+) TNFRSF1A
- TNFRSF1A activates (+) BAG4; TRADD
- TRADD activates (+) FADD; TRAF2; RIPK1
- TRAF2 (any of TRAF2, TRAF5) activates (+) MAP3K7; MAP3K14; BIRC2
- BIRC2 (any of BIRC2, BIRC3) inhibits (-) RIPK1
- RIPK1 activates (+) IKBKG
- IKBKG activates (+) Transcription regulation
- MAP3K14 activates (+) CHUK
- MAP3K7 activates (+) MAP2K7; MAP2K3; IKBKB
- IKBKB activates (+) NFKBIA; MAP3K8
- MAP3K8 activates (+) MAP2K7; MAP2K1
- MAP2K1 activates (+) MAPK1
- MAPK1 (any of MAPK1, MAPK3) activates (+) RPS6KA4
- MAP2K7 (any of MAP2K7, MAP2K4) activates (+) MAPK8
- MAPK8 (any of MAPK8, MAPK9, MAPK10) activates (+) ITCH; JUN
- JUN activates (+) Transcription regulation
- ITCH inhibits (-) CFLAR
- NFKBIA activates (+) NFKB1
- NFKB1 (any of NFKB1, RELA) activates (+) CFLAR
- CFLAR inhibits (-) CASP8
- MAP2K3 (any of MAP2K3, MAP2K6) activates (+) MAPK14
- MAPK14 (any of MAPK14, MAPK11, MAPK13, MAPK12) activates (+) RPS6KA4; CEBPB
- CEBPB activates (+) Transcription regulation
- RPS6KA4 (any of RPS6KA4, RPS6KA5) activates (+) CREB3
- CREB3 (any of CREB3, CREB1, ATF2, ATF6B, CREB3L4, ATF4, CREB3L2, CREB3L3, CREB3L1, CREB5) activates (+) Unfolded protein response / Transcription regulation
- FADD activates (+) CASP10; CASP8
- CASP8 activates (+) CASP7; CASP3
- CASP10 activates (+) CASP7; CASP3
- CASP3 activates (+) Apoptosis
- CASP7 activates (+) Apoptosis
- RIPK1 RIPK3 activates (+) MLKL
- MLKL activates (+) PGAM5
- PGAM5 activates (+) Necrosis
- LTA (any of LTA, TNF) activates (+) TNFRSF1B
- TNFRSF1B activates (+) DAB2IP; TRAF2
- TRAF2 activates (+) PIK3R5; MAP3K14; BIRC2
- BIRC2 (any of BIRC2, BIRC3) activates (+) RIPK1
- RIPK1 activates (+) MAP2K3
- MAP2K3 activates (+) MAPK14
- MAPK14 (any of MAPK14, MAPK11, MAPK13, MAPK12) activates (+) Transcription regulation
- CHUK (any of CHUK, IKBKB, IKBKG) activates (+) NFKBIA
- NFKB1 (any of NFKB1, RELA) activates (+) Transcription regulation
- PIK3R5 (any of PIK3R5, PIK3CA, PIK3CB, PIK3CD, PIK3CG, PIK3R1, PIK3R2, PIK3R3) activates (+) AKT3
- AKT3 (any of AKT3, AKT1, AKT2) activates (+) Glycogen biosynthesis
- DAB2IP activates (+) MAPK8
- MAPK8 (any of MAPK8, MAPK9, MAPK10) activates (+) JUN

Genes (72): AKT1, AKT2, AKT3, ATF2, ATF4, ATF6B, BAG4, BIRC2, BIRC3, CASP10, CASP3, CASP7, CASP8, CEBPB, CFLAR, CHUK, CREB1, CREB3, CREB3L1, CREB3L2, CREB3L3, CREB3L4, CREB5, DAB2IP, DNM1L, FADD, IKBKB, IKBKG, ITCH, JUN, LTA, MAP2K1, MAP2K3, MAP2K4, MAP2K6, MAP2K7, MAP3K14, MAP3K5, MAP3K7, MAP3K8, MAPK1, MAPK10, MAPK11, MAPK12, MAPK13, MAPK14, MAPK3, MAPK8, MAPK9, MLKL, NFKB1, NFKBIA, PGAM5, PIK3CA, PIK3CB, PIK3CD, PIK3CG, PIK3R1, PIK3R2, PIK3R3, PIK3R5, RELA, RIPK1, RIPK3, RPS6KA4, RPS6KA5, TNF, TNFRSF1A, TNFRSF1B, TRADD, TRAF2, TRAF5